A drug

[Properties]
Formula: C31H49NO10
Exact mass: 595.3356
Mol weight: 595.72

[Efficacy]
Analgesic (narcotic), Opioid receptor agonist

[Targets]
OPRM1

[Pathways of the targets]
Neuroactive ligand-receptor interaction (hsa04080)

Name of this drug: Oxycodegol (USAN/INN)
KEGG drug D11424
Also called: Loxicodegol

[Classification]
Target-based classification of drugs > G Protein-coupled receptors > Rhodopsin family > Opioid > OPRM1

[Comment]
Treatment of moderate to severe chronic low back pain
Chemical structure group: DG03013

[Cross-references]
CAS: 1211231-76-3
PubChem: 384585401
